Organism: Homo sapiens

Receptors in cell-cell communication lists:
- OR1G1 (Olfactory receptor 1G1): listed by CellTalkDB, Cellinker (via LIANA), LIANA consensus, LRdb, NicheNet v2, OmniPath ligrecextra, Ramilowski 2015, iTALK; literature supported; PMID 12379593

Ligand: OBP2A
Protein name: Odorant-binding protein 2a